all-trans-zeaxanthin + 2 reduced [2Fe-2S]-[ferredoxin] + O2 + 2 H(+) = all-trans-antheraxanthin + 2 oxidized [2Fe-2S]-[ferredoxin] + H2O
Rhea reaction RHEA:24084

Left side:
- all-trans-zeaxanthin [zeaxanthin]: CHEBI:27547; formula C40H56O2, charge 0; SMILES CC1=C(/C=C/C(C)=C/C=C/C(C)=C/C=C/C=C(C)/C=C/C=C(C)/C=C/C2=C(C)C[C@@H](O)CC2(C)C)C(C)(C)C[C@H](O)C1
- O2 [dioxygen]: CHEBI:15379; formula O2, charge 0; SMILES O=O
- 2 x reduced [2Fe-2S]-[ferredoxin]: GENERIC:10001; reactive part [2Fe-2S](1+) (CHEBI:33738)
- 2 x H(+) [hydron]: CHEBI:15378; formula H, charge 1; SMILES [H+]
Right side:
- all-trans-antheraxanthin [antheraxanthin]: CHEBI:27867; formula C40H56O3, charge 0; SMILES CC1=C(/C=C/C(C)=C/C=C/C(C)=C/C=C/C=C(C)/C=C/C=C(C)/C=C/[C@@]23O[C@]2(C)C[C@@H](O)CC3(C)C)C(C)(C)C[C@H](O)C1
- H2O [water]: CHEBI:15377; formula H2O, charge 0; SMILES O
- 2 x oxidized [2Fe-2S]-[ferredoxin]: GENERIC:10000; reactive part [2Fe-2S](2+) (CHEBI:33737)
Reaction SMILES (left to right): CC1=C(/C=C/C(C)=C/C=C/C(C)=C/C=C/C=C(C)/C=C/C=C(C)/C=C/C2=C(C)C[C@@H](O)CC2(C)C)C(C)(C)C[C@H](O)C1.S1[Fe]S[Fe+]1.S1[Fe]S[Fe+]1.O=O.[H+].[H+]>>CC1=C(/C=C/C(C)=C/C=C/C(C)=C/C=C/C=C(C)/C=C/C=C(C)/C=C/[C@@]23O[C@]2(C)C[C@@H](O)CC3(C)C)C(C)(C)C[C@H](O)C1.S1[Fe+]S[Fe+]1.S1[Fe+]S[Fe+]1.[H]O[H]
Status: approved, chemically balanced.
Gene Ontology function: GO:0052662 zeaxanthin epoxidase activity
Cross-references: MetaCyc RXN-13193; KEGG R06946
Comment: RHEA:24084 part of RHEA:32443

Enzymes curated in Swiss-Prot (1 proteins, 1 organisms):
- Capsicum annuum (Capsicum pepper): Zeaxanthin epoxidase, chloroplastic (Q96375; physiological direction left-to-right; experimental; PMID:8910532)

Literature: PMID:9624110, PMID:11506368, PMID:11058750, PMID:10890531, PMID:12844265, PMID:8521963
